L-phenylalanine biosynthesis in Methanocaldococcus jannaschii (strain ATCC 43067 / DSM 2661 / JAL-1 / JCM 10045 / NBRC 100440) (Methanococcus jannaschii)

Class: Amino-acid biosynthesis

Sub-pathway: phenylpyruvate from prephenate
Step 1 of 1: Prephenate dehydratase, gene pheA (MJ0637), UniProt Q58054, EC 4.2.1.51
  prephenate + H(+) = 3-phenylpyruvate + CO2 + H2O [RHEA:21648]
  Regulation: Inhibited by L-phenylalanine but not by L-tyrosine or L-tryptophan.
